Organism: Oryctolagus cuniculus
Source: CORUM 5.0

Subunits:
- 
- DAG1
- SGCA
- SGCB
- SGCD
- SSPN

Complex: Dystrophin-glycoprotein complex DGC, skeletal muscle